Curated chemical-gene interactions, Comparative Toxicogenomics Database
Organism: Rattus norvegicus

Interactions in context:
- [the compound results in increased abundance of Selenium] inhibits the reaction [Aflatoxin B1 results in increased expression of ACSL4 protein] (PMID 34116104)
- [the compound results in increased abundance of Selenium] which results in decreased expression of ACSL4 protein (PMID 34116104)
- [the compound results in increased abundance of Selenium] which results in increased expression of GPX4 protein (PMID 34116104)

Effects on cell and tissue processes:
- [[the compound results in increased abundance of Selenium] which co-treated with Aflatoxin B1] results in decreased cellular metabolic process, in Myocytes, Cardiac, Cell Line (PMID 34116104)
- [the compound results in increased abundance of Selenium] inhibits the reaction [Aflatoxin B1 results in increased ferroptosis], in Myocytes, Cardiac, Cell Line (PMID 34116104)

Compound: 2-hydroxy-4-methylselenobutanoic acid (MeSH C551033)
